Organism: Methanothermobacter marburgensis (strain ATCC BAA-927 / DSM 2133 / JCM 14651 / NBRC 100331 / OCM 82 / Marburg) (Methanobacterium thermoautotrophicum)

Member: Putative thymidylate synthase, gene thyA (MTBMA_c11700), UniProt P80305, EC 2.1.1.-
  Location: Cytoplasm
  Function: May catalyze the biosynthesis of dTMP using an unknown cosubstrate. In vitro, also catalyzes the dehalogenation of 5-bromo-deoxyuridine monophosphate (Br-dUMP) and the tritium exchange of [5-3H]deoxyuridine monophosphate ([5-3H]dUMP).

Pathway: dTTP biosynthesis (pyrimidine metabolism) in Methanothermobacter marburgensis (strain ATCC BAA-927 / DSM 2133 / JCM 14651 / NBRC 100331 / OCM 82 / Marburg) (Methanobacterium thermoautotrophicum).
